Ortholog: antitoxin VapB28/30/34/36/42
KEGG ortholog K19687
Symbol: vapB28S

Functional classification
- KEGG Orthology (KO) > Brite Hierarchies > Protein families: signaling and cellular processes > Prokaryotic defense system
- Prokaryotic defense system > Toxin-antitoxin system (TA system) > Type II TA system > VapC-VapB

Genes in model organisms
- Mycobacterium tuberculosis H37Rv: vapB28, vapB30, vapB34, vapB36, vapB42

Cross-references
- COG: COG4423

References
- Robson J et al. The vapBC operon from Mycobacterium smegmatis is an autoregulated toxin-antitoxin module that controls growth via inhibition of translation. J Mol Biol 390:353-67 (2009) doi:10.1016/j.jmb.2009.05.006
